Possible Homo sapiens genes, matched automatically to the figure's text: NPY, SPRR1A, VIP, SEMA7A, NGF, PLG, BDNF, GPI

Caption: Working model of the action of PEDF + DHA in enhancing corneal nerve regeneration. PEDF via its 44-mer neuroprotective domain (in red) activates PEDF-R in the cornea (amplify for clarification). This transmembrane receptor with iPLA2 activity released DHA, enriched in the sn-2 position of membrane phospholipids, by DHA supplementation. Mouse corneas express a 12- and 15-lipoxygenase (LOX) (); DHA is converted to 17-HpDHA on the pathway to NPD1 by 15-LOX-1, and DHA is also converted to 14-HpDHA on the pathway to maresin-1 by 12-LOX-1. Docosanoids such as NPD1 (and possibly others not yet identified) induce the gene expression and protein levels of the neurotrophins NGF, BDNF, and Sema7A (all of which are secreted to tears), and of RAGs vip, npy, and sprr1a in the TG. Phosphorylation of TrkB and ERK 1/2 occurs in the TG as a result of BDNF and Sema7A secretion in the tear film. Inhibition of the phospholipase activity of the PEDF-R abolishes this signaling mechanism and corneal nerve regeneration.
Paper: Defining a mechanistic link between pigment epithelium–derived factor, docosahexaenoic acid, and corneal nerve regeneration. Thang Luong Pham, et al. J Biol Chem. 2017 Nov 10;292(45):18486-18499. PMC5682960, F7
Pathway figure: Working model of the action of PEDF + DHA in enhancing corneal nerve regeneration
